iAM_Pc455: Sphingolipid metabolism
Organism: Plasmodium cynomolgi strain B
2 reactions and 2 genes.
The model file names no subsystems; reactions are grouped by the subsystem or pathway that their identifiers have in BiGG, VMH, KEGG or MetaCyc, so a group may be only a fragment of its pathway.

1. Serine C palmitoyltransferase (SERPT), EC 2.3.1.50
   H+ + Palmitoyl-CoA (n-C16:0CoA) + L-Serine -> 3 Dehydrosphinganine + CO2 + CoA  (cytosol)
   Genes: PCYB_134100
   Rhea 14761, 14763; KEGG R01281; MetaNetX MNXR104347

2. 3 Dehydrosphinganine reductase (3DSPHR), EC 1.1.1.102
   3 Dehydrosphinganine + H+ + NADPH -> NADP+ + Sphinganine  (cytosol)
   Genes: PCYB_031720
   Rhea 22641, 22640; KEGG R02978; MetaNetX MNXR94866